Organism: Drosophila melanogaster

Receptors in cell-cell communication lists:
1. kirre: listed by FlyPhoneDB2; other; high rank; annotation
2. [this ligand]: listed by FlyPhoneDB2; other; high rank; annotation

Ligand: sns